Curated chemical-gene interactions, Comparative Toxicogenomics Database (part 15 of 28)
Organism: Homo sapiens

- [the compound Chloride results in increased abundance of the compound] which results in increased palmitoylation of NCL protein (PMID 38195004)
- 2-bromopalmitate inhibits the reaction [[the compound Chloride results in increased abundance of the compound] which results in increased palmitoylation of NCOA1 protein] (PMID 38195004)
- [the compound Chloride results in increased abundance of the compound] which results in increased palmitoylation of NCOA1 protein (PMID 38195004)
- [the compound Chloride results in increased abundance of the compound] which results in decreased expression of NCOA6 mRNA (PMID 35301059)
- the compound inhibits the reaction [Fulvestrant results in increased expression of NCOR1 mRNA] (PMID 31646340)
- [the compound Chloride results in increased abundance of the compound] which results in decreased expression of NCOR2 mRNA (PMID 35301059)
- [the compound Chloride results in increased abundance of the compound] which results in decreased expression of NCR1 mRNA (PMID 35301059)
- [the compound Chloride results in increased abundance of the compound] which affects the expression of ND1 mRNA (PMID 35413622)
- [the compound Chloride results in increased abundance of the compound] which results in decreased expression of ND1 protein (PMID 34481905)
- [the compound Chloride results in increased abundance of the compound] which results in increased expression of ND2 mRNA (PMID 35413622)
- [the compound Chloride results in increased abundance of the compound] which results in increased expression of ND3 mRNA (PMID 35413622)
- [the compound Chloride results in increased abundance of the compound] which results in increased expression of ND4 mRNA (PMID 35413622)
- [the compound Chloride results in increased abundance of the compound] which results in increased expression of ND4L mRNA (PMID 35413622)
- [the compound Chloride results in increased abundance of the compound] which results in decreased expression of ND5 mRNA (PMID 36602393)
- [the compound Chloride results in increased abundance of the compound] which results in increased expression of ND5 mRNA (PMID 35413622)
- [the compound Chloride results in increased abundance of the compound] which results in increased expression of ND6 mRNA (PMID 35413622)
- [the compound Chloride results in increased abundance of the compound] which results in decreased expression of NDE1 mRNA (PMID 35301059)
- [the compound Chloride results in increased abundance of the compound] which results in decreased expression of NDEL1 mRNA (PMID 35301059)
- [the compound Chloride results in increased abundance of the compound] which results in increased expression of NDFIP2 mRNA (PMID 35301059)
- [the compound Chloride results in increased abundance of the compound] which results in decreased expression of NDRG3 mRNA (PMID 35301059)
- [the compound Chloride results in increased abundance of the compound] which results in decreased expression of NDRG4 mRNA (PMID 35301059)
- [the compound Chloride results in increased abundance of the compound] which results in decreased expression of NDST3 mRNA (PMID 35301059)
- [the compound Chloride results in increased abundance of the compound] which results in increased expression of NDUFA12 mRNA (PMID 35301059)
- [the compound Chloride results in increased abundance of the compound] which results in increased expression of NDUFA13 mRNA (PMID 35301059)
- [the compound Chloride results in increased abundance of the compound] which results in increased expression of NDUFA8 mRNA (PMID 35301059)
- [the compound Chloride results in increased abundance of the compound] which results in increased expression of NDUFAF4 mRNA (PMID 35301059)
- [the compound Chloride results in increased abundance of the compound] which results in increased expression of NDUFB1 mRNA (PMID 35301059)
- [the compound Chloride results in increased abundance of the compound] which results in increased expression of NDUFB11 mRNA (PMID 35301059)
- [the compound Chloride results in increased abundance of the compound] which results in increased expression of NDUFB2 mRNA (PMID 35301059)
- [the compound Chloride results in increased abundance of the compound] which results in increased expression of NDUFB7 mRNA (PMID 35301059)
- [the compound Chloride results in increased abundance of the compound] which results in increased expression of NDUFB8 mRNA (PMID 35301059)
- [the compound Chloride results in increased abundance of the compound] which results in increased expression of NDUFS1 mRNA (PMID 35301059)
- [the compound Chloride results in increased abundance of the compound] which results in increased expression of NDUFS5 mRNA (PMID 35301059)
- 2-bromopalmitate inhibits the reaction [[the compound Chloride results in increased abundance of the compound] which results in increased palmitoylation of NDUFS8 protein] (PMID 38195004)
- [the compound Chloride results in increased abundance of the compound] which results in increased palmitoylation of NDUFS8 protein (PMID 38195004)
- 2-bromopalmitate inhibits the reaction [[the compound Chloride results in increased abundance of the compound] which results in increased palmitoylation of NDUFV1 protein] (PMID 38195004)
- [the compound Chloride results in increased abundance of the compound] which results in increased palmitoylation of NDUFV1 protein (PMID 38195004)
- [the compound Chloride results in increased abundance of the compound] which results in decreased expression of NDUFV2 protein (PMID 33040242)
- [the compound Chloride results in increased abundance of the compound] which results in increased expression of NDUFV2 mRNA (PMID 35301059)
- [the compound Chloride results in increased abundance of the compound] which results in decreased expression of NEDD4L mRNA (PMID 35301059)
- [the compound Chloride results in increased abundance of the compound] which results in increased expression of NEFL mRNA (PMID 35301059)
- [the compound Chloride results in increased abundance of the compound] which results in decreased expression of NEIL1 mRNA (PMID 31390735)
- [the compound Chloride results in increased abundance of the compound] which results in decreased expression of NEIL1 protein (PMID 31390735)
- [the compound Chloride results in increased abundance of the compound] which results in increased expression of NEIL2 mRNA (PMID 35301059)
- [the compound Chloride results in increased abundance of the compound] which results in decreased expression of NEK3 mRNA (PMID 31738976)
- [the compound Chloride results in increased abundance of the compound] which results in increased expression of NEK7 mRNA (PMID 35301059)
- 2-bromopalmitate inhibits the reaction [[the compound Chloride results in increased abundance of the compound] which results in increased palmitoylation of NEK9 protein] (PMID 38195004)
- [the compound Chloride results in increased abundance of the compound] which results in increased expression of NEK9 mRNA (PMID 35301059)
- [the compound Chloride results in increased abundance of the compound] which results in increased palmitoylation of NEK9 protein (PMID 38195004)
- [the compound Chloride results in increased abundance of the compound] which results in increased expression of NENF mRNA (PMID 35301059)
- [the compound Chloride results in increased abundance of the compound] which results in decreased expression of NEUROG3 mRNA (PMID 35301059)
- [the compound Chloride results in increased abundance of the compound] which results in decreased expression of NFAT5 mRNA (PMID 35301059)
- [the compound Chloride results in increased abundance of the compound] which results in decreased expression of NFATC3 mRNA (PMID 35301059)
- [the compound Chloride results in increased abundance of the compound] which results in decreased expression of NFE2L2 protein (PMID 30359721)
- [the compound Chloride results in increased abundance of the compound] which results in increased expression of NFE2L2 mRNA (PMID 34352368, 37325564)
- [the compound Chloride results in increased abundance of the compound] which results in increased expression of NFE2L2 protein (PMID 37325564)
- [the compound Chloride results in increased abundance of the compound] which results in increased ubiquitination of NFE2L2 protein (PMID 33040242)
- [cadmium sulfate results in increased abundance of the compound] which results in increased expression of NFE2L2 protein (PMID 39725363)
- diacetyldichlorofluorescein inhibits the reaction [the compound affects the localization of NFE2L2 protein] (PMID 16959797)
- entacapone inhibits the reaction [[cadmium sulfate results in increased abundance of the compound] which results in increased expression of NFE2L2 protein] (PMID 39725363)
- [the compound Chloride results in increased abundance of the compound] which results in decreased expression of NFIB mRNA (PMID 35301059)
- [the compound Chloride results in increased abundance of the compound] which results in decreased expression of NFIC mRNA (PMID 35301059)
- [the compound Chloride results in increased abundance of the compound] which results in decreased expression of NFIX mRNA (PMID 35301059)
- [the compound analog co-treated with Selenium analog co-treated with zinc sulfide analog] results in decreased expression of NFKB2 mRNA (PMID 21481475)
- [the compound analog co-treated with Selenium analog co-treated with zinc sulfide analog] results in increased expression of NFKBIA mRNA (PMID 21481475)
- [the compound Chloride results in increased abundance of the compound] which results in decreased expression of NFKBIA protein (PMID 33040242)
- [the compound Chloride results in increased abundance of the compound] which results in increased phosphorylation of NFKBIA protein (PMID 30478740)
- [the compound Chloride results in increased abundance of the compound] which results in increased ubiquitination of NFKBIA protein (PMID 33040242)
- the compound results in increased phosphorylation of and results in increased degradation of NFKBIA protein (PMID 26514923)
- SB 203580 inhibits the reaction [[the compound Chloride results in increased abundance of the compound] which results in increased phosphorylation of NFKBIA protein] (PMID 30478740)
- [the compound Chloride results in increased abundance of the compound] which results in increased expression of NGRN mRNA (PMID 35301059)
- [the compound Chloride results in increased abundance of the compound] which results in decreased expression of NHERF2 mRNA (PMID 35301059)
- [the compound Chloride results in increased abundance of the compound] which results in decreased expression of NHSL2 mRNA (PMID 35301059)
- [the compound Chloride results in increased abundance of the compound] which results in increased expression of NIBAN2 mRNA (PMID 35301059)
- [the compound Chloride results in increased abundance of the compound] which results in decreased expression of NID1 mRNA (PMID 29741670)
- [the compound Chloride results in increased abundance of the compound] which results in decreased expression of NINL mRNA (PMID 35301059)
- [the compound Chloride results in increased abundance of the compound] which results in decreased expression of NIPAL1 mRNA (PMID 35301059)
- [the compound Chloride results in increased abundance of the compound] which results in decreased expression of NISCH mRNA (PMID 35301059)
- [the compound Chloride results in increased abundance of the compound] which results in decreased expression of NKX2-6 mRNA (PMID 35301059)
- [the compound Chloride results in increased abundance of the compound] which results in decreased expression of NLGN3 mRNA (PMID 35301059)
- [the compound Chloride results in increased abundance of the compound] which results in decreased expression of NLK mRNA (PMID 35301059)
- [the compound Chloride results in increased abundance of the compound] which results in decreased expression of NLRP10 mRNA (PMID 35301059)
- 3-(4-methylphenylsulfonyl)-2-propenenitrile inhibits the reaction [[the compound Chloride results in increased abundance of the compound] which results in increased expression of NLRP3 protein] (PMID 34510229)
- 7-methyl-5-(1-((3-(trifluoromethyl)phenyl)acetyl)-2,3-dihydro-1H-indol-5-yl)-7H-pyrrolo(2,3-d)pyrimidin-4-amine inhibits the reaction [[the compound Chloride results in increased abundance of the compound] which results in increased expression of NLRP3 mRNA] (PMID 37300869)
- 7-methyl-5-(1-((3-(trifluoromethyl)phenyl)acetyl)-2,3-dihydro-1H-indol-5-yl)-7H-pyrrolo(2,3-d)pyrimidin-4-amine inhibits the reaction [[the compound Chloride results in increased abundance of the compound] which results in increased expression of NLRP3 protein] (PMID 37300869)
- Acetylcysteine inhibits the reaction [[the compound Chloride results in increased abundance of the compound] which results in increased expression of NLRP3 mRNA] (PMID 37300869)
- Acetylcysteine inhibits the reaction [[the compound Chloride results in increased abundance of the compound] which results in increased expression of NLRP3 protein] (PMID 34510229, 37300869)
- [the compound Chloride results in increased abundance of the compound] which results in increased expression of NLRP3 mRNA (PMID 34510229, 37300869)
- [the compound Chloride results in increased abundance of the compound] which results in increased expression of NLRP3 protein (PMID 34510229, 37300869)
- NLRP3 protein affects the reaction [[the compound Chloride results in increased abundance of the compound] which results in increased expression of PYCARD protein] (PMID 34510229)
- pyrazolanthrone inhibits the reaction [[the compound Chloride results in increased abundance of the compound] which results in increased expression of NLRP3 protein] (PMID 34510229)
- SB 203580 inhibits the reaction [[the compound Chloride results in increased abundance of the compound] which results in increased expression of NLRP3 protein] (PMID 34510229)
- U 0126 inhibits the reaction [[the compound Chloride results in increased abundance of the compound] which results in increased expression of NLRP3 protein] (PMID 34510229)
- [the compound Chloride results in increased abundance of the compound] which results in decreased expression of NLRP9 mRNA (PMID 35301059)
- [the compound Chloride results in increased abundance of the compound] which results in increased expression of NMD3 mRNA (PMID 35301059)
- [the compound Chloride results in increased abundance of the compound] which results in increased expression of NME1 mRNA (PMID 35301059)
- 2-bromopalmitate inhibits the reaction [[the compound Chloride results in increased abundance of the compound] which results in increased palmitoylation of NME2 protein] (PMID 38195004)
- [the compound Chloride results in increased abundance of the compound] which results in increased palmitoylation of NME2 protein (PMID 38195004)
- [the compound Chloride results in increased abundance of the compound] which results in decreased expression of NME8 mRNA (PMID 35301059)
- [the compound Chloride results in increased abundance of the compound] which results in increased expression of NMNAT3 mRNA (PMID 35301059)
- [the compound Chloride results in increased abundance of the compound] which results in increased expression of NMT2 mRNA (PMID 35301059)
- [the compound Chloride results in increased abundance of the compound] which results in decreased expression of NOL4L mRNA (PMID 35301059)
- [the compound Chloride results in increased abundance of the compound] which results in increased expression of NOP16 mRNA (PMID 35301059)
- [the compound Chloride results in increased abundance of the compound] which results in increased expression of NOP9 mRNA (PMID 35301059)
- [the compound Chloride results in increased abundance of the compound] which results in increased expression of NOS2 mRNA (PMID 30478740, 32917723)
- MitoTEMPO inhibits the reaction [[the compound Chloride results in increased abundance of the compound] which results in increased expression of NOS2 mRNA] (PMID 32917723)
- PPARG protein inhibits the reaction [[the compound Chloride results in increased abundance of the compound] which results in increased expression of NOS2 mRNA] (PMID 32917723)
- [the compound Chloride results in increased abundance of the compound] which results in increased expression of NOTCH1 mRNA (PMID 36602393)
- [the compound Chloride results in increased abundance of the compound] which results in increased expression of NOTCH2 mRNA (PMID 35301059, 36602393)
- [the compound Chloride results in increased abundance of the compound] which results in increased expression of NOTCH3 mRNA (PMID 36602393)
- [the compound Chloride results in increased abundance of the compound] which results in increased expression of NOTCH4 mRNA (PMID 36602393)
- [the compound Chloride results in increased abundance of the compound] which results in decreased expression of NOVA1 mRNA (PMID 35301059)
- [the compound Chloride results in increased abundance of the compound] which results in increased expression of NOX4 protein (PMID 30359721)
- [the compound Chloride results in increased abundance of the compound] which results in decreased expression of NPAS2 mRNA (PMID 35301059)
- 2-bromopalmitate inhibits the reaction [[the compound Chloride results in increased abundance of the compound] which results in increased palmitoylation of NPC1 protein] (PMID 38195004)
- [the compound Chloride results in increased abundance of the compound] which results in increased palmitoylation of NPC1 protein (PMID 38195004)
- [the compound Chloride results in increased abundance of the compound] which results in increased expression of NPHP3-ACAD11 mRNA (PMID 35301059)
- [the compound Chloride results in increased abundance of the compound] which results in decreased expression of NPIPA3 mRNA (PMID 35301059)
- [the compound Chloride results in increased abundance of the compound] which results in decreased expression of NPIPA5 mRNA (PMID 35301059)
- [the compound Chloride results in increased abundance of the compound] which results in decreased expression of NPIPA7 mRNA (PMID 35301059)
- [the compound Chloride results in increased abundance of the compound] which results in decreased expression of NPIPA8 mRNA (PMID 35301059)
- [the compound Chloride results in increased abundance of the compound] which results in decreased expression of NPIPB11 mRNA (PMID 35301059)
- [the compound Chloride results in increased abundance of the compound] which results in decreased expression of NPIPB3 mRNA (PMID 35301059)
- [the compound Chloride results in increased abundance of the compound] which results in decreased expression of NPIPB4 mRNA (PMID 35301059)
- [the compound Chloride results in increased abundance of the compound] which results in decreased expression of NPIPB6 mRNA (PMID 35301059)
- [the compound Chloride results in increased abundance of the compound] which results in decreased expression of NPIPB8 mRNA (PMID 35301059)
- 2-bromopalmitate inhibits the reaction [[the compound Chloride results in increased abundance of the compound] which results in increased palmitoylation of NPLOC4 protein] (PMID 38195004)
- [the compound Chloride results in increased abundance of the compound] which results in increased palmitoylation of NPLOC4 protein (PMID 38195004)
- [the compound Chloride results in increased abundance of the compound] which results in increased expression of NPM1 protein (PMID 33040242)
- [the compound Chloride results in increased abundance of the compound] which results in increased expression of NQO1 mRNA (PMID 29741670, 31738976)
- Fulvestrant inhibits the reaction [the compound results in decreased expression of NR0B1 mRNA] (PMID 31646340)
- the compound inhibits the reaction [Fulvestrant results in decreased expression of NR0B2 mRNA] (PMID 31646340)
- Fulvestrant inhibits the reaction [the compound results in decreased expression of NR0B2 mRNA] (PMID 31646340)
- [the compound Chloride results in increased abundance of the compound] which results in decreased expression of NR1D1 mRNA (PMID 35301059)
- [the compound Chloride results in increased abundance of the compound] which results in decreased expression of NR2F2 mRNA (PMID 35301059)
- the compound inhibits the reaction [Dexamethasone binds to NR3C1 protein] (PMID 2298732)
- [the compound Chloride results in increased abundance of the compound] which results in decreased expression of NREP mRNA (PMID 35301059)
- Fulvestrant inhibits the reaction [the compound results in increased expression of NRIP1 mRNA] (PMID 31646340)
- [the compound Chloride results in increased abundance of the compound] which results in decreased expression of NRM mRNA (PMID 35301059)
- [the compound Chloride results in increased abundance of the compound] which results in increased expression of NRP1 mRNA (PMID 35301059)
- the compound inhibits the reaction [Fulvestrant results in decreased expression of NRP1 mRNA] (PMID 31646340)
- [the compound Chloride results in increased abundance of the compound] which results in decreased expression of NRSN2 mRNA (PMID 35301059)
- [the compound Chloride results in increased abundance of the compound] which results in decreased expression of NSRP1 mRNA (PMID 35301059)
- [the compound Chloride results in increased abundance of the compound] which results in increased expression of NSUN4 mRNA (PMID 35301059)
- [the compound Chloride results in increased abundance of the compound] which results in increased expression of NSUN6 mRNA (PMID 35301059)
- [the compound Chloride results in increased abundance of the compound] which results in decreased expression of NT5DC2 mRNA (PMID 35301059)
- [the compound Chloride results in increased abundance of the compound] which results in decreased expression of NTM mRNA (PMID 35301059)
- [the compound Chloride results in increased abundance of the compound] which results in decreased expression of NTSR1 mRNA (PMID 35301059)
- [the compound Chloride results in increased abundance of the compound] which results in increased expression of NUBP1 mRNA (PMID 35301059)
- [the compound Chloride results in increased abundance of the compound] which results in increased expression of NUBPL mRNA (PMID 35301059)
- [the compound Chloride results in increased abundance of the compound] which results in increased expression of NUCKS1 mRNA (PMID 35301059)
- [the compound Chloride results in increased abundance of the compound] which results in increased expression of NUDC mRNA (PMID 35301059)
- [the compound Chloride results in increased abundance of the compound] which results in increased expression of NUDCD3 mRNA (PMID 35301059)
- [the compound Chloride results in increased abundance of the compound] which results in increased expression of NUDT21 mRNA (PMID 35301059)
- [the compound Chloride results in increased abundance of the compound] which results in increased expression of NUP107 mRNA (PMID 35301059)
- [the compound Chloride results in increased abundance of the compound] which results in increased expression of NUP155 mRNA (PMID 35301059)
- [the compound Chloride results in increased abundance of the compound] which results in decreased expression of NUP214 mRNA (PMID 35301059)
- [the compound Chloride results in increased abundance of the compound] which results in decreased expression of NUP62 mRNA (PMID 35301059)
- [the compound Chloride results in increased abundance of the compound] which results in decreased expression of NUP62CL mRNA (PMID 35301059)
- Acetylcysteine inhibits the reaction [[the compound Chloride results in increased abundance of the compound] which results in increased expression of NUPR1 mRNA] (PMID 31319114)
- [the compound Chloride results in increased abundance of the compound] which results in decreased expression of NUPR1 mRNA (PMID 35301059)
- [the compound Chloride results in increased abundance of the compound] which results in increased expression of NUPR1 mRNA (PMID 31319114, 31738976)
- [the compound Chloride results in increased abundance of the compound] which results in increased expression of NUPR1 protein (PMID 31319114)
- [the compound Chloride results in increased abundance of the compound] which results in increased expression of NUS1 mRNA (PMID 35301059)
- [the compound Chloride results in increased abundance of the compound] which results in increased expression of NXN mRNA (PMID 35301059)
- [the compound Chloride results in increased abundance of the compound] which results in increased expression of NXPE3 mRNA (PMID 35301059)
- [the compound Chloride results in increased abundance of the compound] which results in increased expression of OASL mRNA (PMID 35301059)
- 2-bromopalmitate inhibits the reaction [[the compound Chloride results in increased abundance of the compound] which results in increased palmitoylation of OAT protein] (PMID 38195004)
- [the compound Chloride results in increased abundance of the compound] which results in increased expression of OAT mRNA (PMID 35301059)
- [the compound Chloride results in increased abundance of the compound] which results in increased palmitoylation of OAT protein (PMID 38195004)
- [the compound Chloride results in increased abundance of the compound] which results in decreased expression of OBP2B mRNA (PMID 35301059)
- [the compound Chloride results in increased abundance of the compound] which results in decreased expression of OBSCN-AS1 mRNA (PMID 35301059)
- [the compound Chloride results in increased abundance of the compound] which results in decreased expression of OC90 mRNA (PMID 35301059)
- the compound results in decreased expression of and affects the localization of OCLN protein (PMID 32711312)
- [TNF protein affects the susceptibility to the compound] which affects the expression of OCLN mRNA (PMID 31057027)
- [TNF protein affects the susceptibility to the compound] which affects the expression of OCLN protein (PMID 31057027)
- [the compound Chloride results in increased abundance of the compound] which results in increased expression of ODC1 mRNA (PMID 35301059)
- [the compound Chloride results in increased abundance of the compound] which results in increased expression of OGA mRNA (PMID 35301059)
- the compound inhibits the reaction [SP1 protein binds to OGG1 promoter] (PMID 15760895)
- [the compound inhibits the reaction [SP1 protein binds to OGG1 promoter]] which results in decreased expression of OGG1 mRNA (PMID 15760895, 15760895)
- the compound results in increased oxidation of and results in decreased activity of OGG1 protein (PMID 16923968)
- [the compound Chloride results in increased abundance of the compound] which results in increased expression of OLAH mRNA (PMID 29741670)
- [the compound Chloride results in increased abundance of the compound] which results in increased expression of OLFM4 mRNA (PMID 29741670)
- [the compound Chloride results in increased abundance of the compound] which results in decreased expression of OLFML2A mRNA (PMID 29741670, 35301059)
- [the compound Chloride results in increased abundance of the compound] which results in decreased expression of OLFML2B mRNA (PMID 35301059)
- [the compound Chloride results in increased abundance of the compound] which results in decreased expression of OLIG3 mRNA (PMID 35301059)
- [the compound Chloride results in increased abundance of the compound] which results in decreased expression of OLR1 mRNA (PMID 35301059)
- [the compound Chloride results in increased abundance of the compound] which results in decreased expression of OMD mRNA (PMID 35301059)
- [the compound Chloride results in increased abundance of the compound] which results in decreased expression of OOSP2 mRNA (PMID 35301059)
- [the compound Chloride results in increased abundance of the compound] which results in increased expression of OPA1 mRNA (PMID 35301059)
- [the compound Chloride results in increased abundance of the compound] which results in decreased expression of OPRK1 mRNA (PMID 35301059)
- [the compound Chloride results in increased abundance of the compound] which results in decreased expression of OR10H3 mRNA (PMID 35301059)
- [the compound Chloride results in increased abundance of the compound] which results in decreased expression of OR11G2 mRNA (PMID 35301059)
- [the compound Chloride results in increased abundance of the compound] which results in decreased expression of OR11H12 mRNA (PMID 35301059)
- [the compound Chloride results in increased abundance of the compound] which results in decreased expression of OR11L1 mRNA (PMID 35301059)
- [the compound Chloride results in increased abundance of the compound] which results in decreased expression of OR13A1 mRNA (PMID 35301059)
- [the compound Chloride results in increased abundance of the compound] which results in decreased expression of OR13C9 mRNA (PMID 35301059)
- [the compound Chloride results in increased abundance of the compound] which results in decreased expression of OR1D4 mRNA (PMID 35301059)
- [the compound Chloride results in increased abundance of the compound] which results in decreased expression of OR1E2 mRNA (PMID 35301059)
- [the compound Chloride results in increased abundance of the compound] which results in decreased expression of OR1F1 mRNA (PMID 35301059)
- [the compound Chloride results in increased abundance of the compound] which results in decreased expression of OR2A7 mRNA (PMID 35301059)
- [the compound Chloride results in increased abundance of the compound] which results in decreased expression of OR2B3 mRNA (PMID 35301059)
- [the compound Chloride results in increased abundance of the compound] which results in decreased expression of OR2F2 mRNA (PMID 35301059)
- [the compound Chloride results in increased abundance of the compound] which results in decreased expression of OR2K2 mRNA (PMID 35301059)

Compound: Cadmium (MeSH D002104)
